Organism: Synechococcus sp. JA-3-3Ab
Source: RegPrecise 3
Regulator type: Transcription factor
Regulation mode: repressor (activator)
Size: 4 genes in 3 operons
Method: comparative genomics reconstruction; positions are relative to the first gene's start codon

Regulated operons:
Operon murF
  Site: ATTGACTAGAGTCATG at -32 (score 3.8)
  murF (CYA_0077): UDP-N-acetylmuramoyl-tripeptide--D-alanyl-D-alanine ligase (EC 6.3.2.10)
Operon cupA-cupS
  Site: TGTGATTTTGCTCAAC at -325 (score 4.3)
  cupA (CYA_0638): Carbon dioxide hydration protein
  cupS (CYA_0636): Carbon dioxide uptake protein
Operon apcC
  Site: CATGTTTAAGATCACG at 5 (score 3.7)
  apcC (CYA_2225): Phycobilisome linker polypeptide, allophycocyanin-associated

Regulon: Crp regulon
Effector: Cyclic 3',5'-AMP
Regulator family: CRP
Regulator locus tag: CYA_1331
Regulog: Crp - Cyanobacteria
